MetaCyc pathway: toxoflavin biosynthesis

7 reactions in ModelSEED biochemistry, ordered through shared intermediates.

1. rxn00300 | GTP 7,8-8,9-dihydrolase (diphosphate-forming) | 3 H2O + GTP => PPi + Formate + 2 H+ + 2,5-Diamino-6-(5'-phosphoribosylamino)-4-pyrimidineone | EC 3.5.4.25
2. rxn02475 | 2,5-Diamino-6-hydroxy-4-(5-phosphoribosylamino)-pyrimidine 2-aminohydrolase | H2O + H+ + 2,5-Diamino-6-(5'-phosphoribosylamino)-4-pyrimidineone => NH3 + 5-Amino-6--5-phosphoribosylaminouracil | EC 3.5.4.26
3. rxn02474 | 5-amino-6-(5-phosphoribitylamino)uracil:NADP+ 1'-oxidoreductase | NADP + 5-Amino-6--5-phosphoribitylaminouracil <=> NADPH + H+ + 5-Amino-6--5-phosphoribosylaminouracil | EC 1.1.1.193; dG'0 8.0 +/- 0.4 kcal/mol (eQuilibrator)
4. rxn05039 | R07280 | H2O + 5-Amino-6--5-phosphoribitylaminouracil => Phosphate + 4--1-D-Ribitylamino-5-aminouracil | EC 3.1.3.-, 3.1.3.104; dG'0 -3.6 +/- 0.3 kcal/mol (eQuilibrator)
5. rxn40951 | unnamed reaction | S-Adenosyl-L-methionine + 1,6-didemethyltoxoflavin <=> S-Adenosyl-homocysteine + H+ + 1-demethyltoxoflavin | EC 2.1.1.349
6. rxn41553 | unnamed reaction | S-Adenosyl-L-methionine + 1-demethyltoxoflavin <=> S-Adenosyl-homocysteine + Toxoflavine
7. rxn42634 | unnamed reaction | 1,6-didemethyltoxoflavin => Glycine + 4--1-D-Ribitylamino-5-aminouracil

Classes: Secondary Metabolite Biosynthesis